Caption: Proposed mechanistic diagram of the effects of LP treatment on EPA, DHA, PC and major eicosanoids against lung cancer. The phytosome portion of LP likely contains high levels of PC and serves as transporters for n-3 PUFAs EPA and DHA. Increases in EPA and DHA function as competitive inhibitors of COX-2. In addition, an increase in EPA results in an increase in downstream PGE3. Other GSE-mediated modulations of major eicosanoids signaling pathways previously described by our group are also depicted (a decrease in PGE2 due to COX-2 inhibition by GSE, while an increase in prostacyclin synthase (PTGIS) by GSE results in an overall increase in PGI2. Furthermore, an increase in 15-HETE is likely due to shunting of the n-6 AA precursor toward the 15-LOX pathway in the setting of COX-2 inhibition. Collectively, through modulations of these eicosanoids and n-3 PUFAs, LP increases apoptosis, decreases cell proliferation and inflammation, thereby reduces the driving forces of cancerization.
Paper: LEUCOSELECT PHYTOSOME MODULATES SERUM EICOSAPENTAENOIC ACID, DOCOSAHEXAENOIC ACID and PROSTAGLANDIN E3 IN A PHASE 1 LUNG CANCER CHEMOPREVENTION STUDY. Jenny T. Mao, et al. Cancer Prev Res (Phila). ;14(6):619-626. PMC8225569, F2
Pathway figure: LEUCOSELECT PHYTOSOME MODULATES SERUM EICOSAPENTAENOIC ACID, DOCOSAHEXAENOIC ACID and PROSTAGLANDIN E3 IN A PHASE 1 LUNG CANCER CHEMOPREVENTION STUDY
